Candidate Drosophila melanogaster genes, from OCR of the figure and alias matching: cue, wts, tor, mTor, sd, yki, Diap1, fj

Caption: (A) Under normal physiological conditions (left panel), Yki shuttles between the nucleus and cytoplasm in response to phosphorylation (P) by Wts, which targets Yki to cytosolic tethers. Wing disc intrinsic signals (e.g., the morphogens Dpp and Wg) drive wing growth by down-regulating Wts activity, allowing a small proportion of Yki to escape phosphorylation-dependent tethering, enter the nucleus, and bind to its growth-promoting target genes in complex with Sd. Inhibiting the InR/TOR pathway results in up-regulation or activation of a putative NSF that sequesters unphosphorylated Yki in the nucleus and impedes binding of the Yki-Sd complex to its target genes, reducing Yki-Sd dependent growth. (B) Proposed integration of InR/TOR and Wts/Yki signaling to scale wing growth. In well-fed animals (left panel), TOR activation by wing disc extrinsic, nutrient-dependent signals facilitates Yki-dependent tissue growth by two parallel means: (i) by inhibiting NSF and thereby potentiating Yki nuclear access and target gene expression, and (ii), by up-regulating cell physiological functions such as dS6-Kinase and possibly many others, to match growth potential to the level of Yki target gene activity. Reductions in InR/TOR activity diminish both outputs, leading to reduced cell proliferation and tissue growth. (C) Excess growth caused by superphysiological activation of TOR is offset by Yki-independent down-regulation of the antiapoptotic factors DIAP1 and bantam, promoting cell death and safeguarding the developing wing against hyperplasia.
Paper: Scaling the Drosophila Wing: TOR-Dependent Target Gene Access by the Hippo Pathway Transducer Yorkie. Joseph Parker, et al. PLoS Biol. 2015 Oct;13(10):e1002274. PMC4608745, Fig 7
Pathway figure: Scaling the Drosophila Wing: TOR-Dependent Target Gene Access by the Hippo Pathway Transducer Yorkie
